Organism: Homo sapiens

Complexes listed under this subunit:
- [this subunit] x5 [PDB; PDB:3kd7]

Subunit: Q9H2A1